MNXR156378: Diffusion of 4-Acetamidobutanoate

Reaction: 4-acetamidobutanoate (MNXM2083) [side 1] = 4-acetamidobutanoate (MNXM2083) [side 2]
Mass and charge balanced. Transport between compartments.
Compounds:
- 4-acetamidobutanoate (MNXM2083; chebi:11951), C6H10NO3, charge -1, SMILES CC(=O)NCCCC(=O)[O-]

The same reaction in each source database:
- BiGG 4AABUTNt (Diffusion of 4-Acetamidobutanoate): 4 Acetamidobutanoate C6H10NO3 [cytosol] = 4 Acetamidobutanoate C6H10NO3 [extracellular]
- BiGG EX_4aabutn_e (Exchange of 4-Acetamidobutanoate): 4 Acetamidobutanoate C6H10NO3 [model boundary] = 4 Acetamidobutanoate C6H10NO3 [extracellular]
- VMH 4AABUTNt: 4-acetamidobutanoate [extracellular] => 4-acetamidobutanoate [cytosol]
